3beta-Hydroxy-17-oxoandrost-5-en-19-al acetate
KEGG compound C15135

Properties:
  Formula: C21H28O4
  Exact mass: 344.1988
  Mol weight: 344.44

Cross-references:
  PubChem: 17396132
  ChEBI: 79653
  J-GLOBAL: J2.793.082D
